Propanoyl-CoA degradation in Sus scrofa (Pig)

Class: Metabolic intermediate metabolism

Sub-pathway: succinyl-CoA from propanoyl-CoA
Step 1 of 3: Propionyl-CoA carboxylase alpha chain, mitochondrial, gene PCCA, UniProt P0DTA4, EC 6.4.1.3
  propanoyl-CoA + hydrogencarbonate + ATP => (S)-methylmalonyl-CoA + ADP + phosphate + H(+) [RHEA:23720] PMID:13752080
  butanoyl-CoA + hydrogencarbonate + ATP => (2S)-ethylmalonyl-CoA + ADP + phosphate + H(+) [RHEA:59520] PMID:13752080
  Cofactors: Mg(2+), Mn(2+), biotin
  Location: Mitochondrion matrix
  Function: This is one of the 2 subunits of the biotin-dependent propionyl-CoA carboxylase (PCC), a mitochondrial enzyme involved in the catabolism of odd chain fatty acids, branched-chain amino acids isoleucine, threonine, methionine, and valine and other metabolites (PubMed:13752080). Propionyl-CoA carboxylase catalyzes the carboxylation of propionyl-CoA/propanoyl-CoA to D-methylmalonyl-CoA/(S)-methylmalonyl-CoA (PubMed:13752080). Within the holoenzyme, the alpha subunit catalyzes the ATP-dependent carboxylation of the biotin carried by the biotin carboxyl carrier (BCC) domain, while the beta subunit then transfers the carboxyl group from carboxylated biotin to propionyl-CoA (By similarity). Propionyl-CoA carboxylase also significantly acts on butyryl-CoA/butanoyl-CoA, which is converted to ethylmalonyl-CoA/(2S)-ethylmalonyl-CoA at a much lower rate (PubMed:13752080). Other alternative minor substrates include (2E)-butenoyl-CoA/crotonoyl-CoA (PubMed:13752080).
  Evidence for the pathway: experimental (PMID:13752080)
Step 1 of 3: Propionyl-CoA carboxylase beta chain, mitochondrial, gene PCCB, UniProt P79384, EC 6.4.1.3
  propanoyl-CoA + hydrogencarbonate + ATP => (S)-methylmalonyl-CoA + ADP + phosphate + H(+) [RHEA:23720] PMID:13752080
  butanoyl-CoA + hydrogencarbonate + ATP => (2S)-ethylmalonyl-CoA + ADP + phosphate + H(+) [RHEA:59520] PMID:13752080
  Location: Mitochondrion matrix
  Function: This is one of the 2 subunits of the biotin-dependent propionyl-CoA carboxylase (PCC), a mitochondrial enzyme involved in the catabolism of odd chain fatty acids, branched-chain amino acids isoleucine, threonine, methionine, and valine and other metabolites (PubMed:13752080). Propionyl-CoA carboxylase catalyzes the carboxylation of propionyl-CoA/propanoyl-CoA to D-methylmalonyl-CoA/(S)-methylmalonyl-CoA (PubMed:13752080). Within the holoenzyme, the alpha subunit catalyzes the ATP-dependent carboxylation of the biotin carried by the biotin carboxyl carrier (BCC) domain, while the beta subunit then transfers the carboxyl group from carboxylated biotin to propionyl-CoA (By similarity). Propionyl-CoA carboxylase also significantly acts on butyryl-CoA/butanoyl-CoA, which is converted to ethylmalonyl-CoA/(2S)-ethylmalonyl-CoA at a much lower rate (PubMed:13752080). Other alternative minor substrates include (2E)-butenoyl-CoA/crotonoyl-CoA (PubMed:13752080).
  Evidence for the pathway: experimental (PMID:13752080)
